RHEA:18261: precorrin-6A synthase (deacetylating)

Enzyme classification: EC 2.1.1.152, precorrin-6A synthase (deacetylating)
Equation: precorrin-5 + S-adenosyl-L-methionine + H2O = precorrin-6A + acetate + S-adenosyl-L-homocysteine + 2 H(+)
Left side:
- precorrin-5 [precorrin-5(7−)]: CHEBI:77871; formula C45H47N4O17, charge -7; SMILES CC(=O)C12N/C(=C\C3=[NH+]C(=C(CCC(=O)[O-])[C@]3(C)CC(=O)[O-])C[C@]3(C)N=C(CC4=NC1=C(CC(=O)[O-])[C@@]4(C)CCC(=O)[O-])C(CCC(=O)[O-])=C3CC(=O)[O-])[C@@H](CCC(=O)[O-])[C@]2(C)CC(=O)[O-]
- S-adenosyl-L-methionine [S-adenosyl-L-methionine zwitterion]: CHEBI:59789; formula C15H23N6O5S, charge 1; SMILES C[S+](CC[C@H]([NH3+])C(=O)[O-])C[C@H]1O[C@@H](n2cnc3c(N)ncnc32)[C@H](O)[C@@H]1O
- H2O [water]: CHEBI:15377; formula H2O, charge 0; SMILES O
Right side:
- precorrin-6A [precorrin-6A(7−)]: CHEBI:77872; formula C44H47N4O16, charge -7; SMILES C[C@]1(CCC(=O)[O-])C2=NC(=C1CC(=O)[O-])[C@]1(C)N/C(=C\C3=[NH+]C(=C(CCC(=O)[O-])[C@]3(C)CC(=O)[O-])C[C@]3(C)N=C(C2)C(CCC(=O)[O-])=C3CC(=O)[O-])[C@@H](CCC(=O)[O-])[C@]1(C)CC(=O)[O-]
- acetate: CHEBI:30089; formula C2H3O2, charge -1; SMILES CC(=O)[O-]
- S-adenosyl-L-homocysteine [S-adenosyl-L-homocysteine zwitterion]: CHEBI:57856; formula C14H20N6O5S, charge 0; SMILES Nc1ncnc2c1ncn2[C@@H]1O[C@H](CSCC[C@H]([NH3+])C(=O)[O-])[C@@H](O)[C@H]1O
- 2 x H(+) [hydron]: CHEBI:15378; formula H, charge 1; SMILES [H+]
Reaction SMILES (left to right): CC(=O)C12N/C(=C\C3=[NH+]C(=C(CCC(=O)[O-])[C@]3(C)CC(=O)[O-])C[C@]3(C)N=C(CC4=NC1=C(CC(=O)[O-])[C@@]4(C)CCC(=O)[O-])C(CCC(=O)[O-])=C3CC(=O)[O-])[C@@H](CCC(=O)[O-])[C@]2(C)CC(=O)[O-].C[S+](CC[C@H]([NH3+])C(=O)[O-])C[C@H]1O[C@@H](N2C=NC3=C2N=CN=C3N)[C@H](O)[C@@H]1O.[H]O[H]>>C[C@]1(CCC(=O)[O-])C2=NC(=C1CC(=O)[O-])[C@]1(C)N/C(=C\C3=[NH+]C(=C(CCC(=O)[O-])[C@]3(C)CC(=O)[O-])C[C@]3(C)N=C(C2)C(CCC(=O)[O-])=C3CC(=O)[O-])[C@@H](CCC(=O)[O-])[C@]1(C)CC(=O)[O-].CC(=O)[O-].NC1=NC=NC2=C1N=CN2[C@@H]1O[C@H](CSCC[C@H]([NH3+])C(=O)[O-])[C@@H](O)[C@H]1O.[H+].[H+]
Status: approved, chemically balanced.
Gene Ontology function: GO:0043819 precorrin-6A synthase (deacetylating) activity
Cross-references: MetaCyc R322-RXN; KEGG R05219

Enzymes curated in Swiss-Prot (1 proteins, 1 organisms):
- Sinorhizobium sp: cobF, Precorrin-6A synthase [deacetylating] (P21636)

Literature: PMID:12195810, PMID:8226690
